tylactone biosynthetic gene cluster from Streptomyces fradiae (MIBiG BGC0000166)

Organism: Streptomyces fradiae (NCBI taxon 1906)
Biosynthetic class: PKS
Locus: U78289.1
Annotation: completeness unknown, quality questionable.

Compounds
- tylactone: C23H38O5, 394.2719 Da; SMILES CC[C@@H]1C[C@H](C(=O)/C=C/C(=C/[C@H]([C@H](OC(=O)C[C@H]([C@H]([C@H]1O)C)O)CC)C)/C)C; bioactivity: antibacterial; database ids pubchem:12782930

Genes, in cluster order
- tylG (AAB66504.1): tylactone synthase starter module and modules 1 & 2. predicted role: biosynthetic; domain order PKS_KS(Hybrid-KS) - PKS_AT - ACP - PKS_KS(Modular-KS) - PKS_AT - PKS_DHt - PKS_KR - ACP - PKS_KS(Modular-KS) - PKS_AT - PKS_DH - PKS_KR - PKS_PP - PKS_Docking_Cterm
- tylG_rename1 (AAB66505.1): tylactone synthase module 3. predicted role: biosynthetic; domain order PKS_KS(Modular-KS) - PKS_AT - PKS_DH - PKS_KR - PKS_PP - PKS_Docking_Cterm
- tylG_rename2 (AAB66506.1): tylactone synthase modules 4 & 5. predicted role: biosynthetic; domain order PKS_Docking_Nterm - PKS_KS(Modular-KS) - PKS_AT - PKS_KR - ACP - PKS_KS(Modular-KS) - PKS_AT - PKS_DH - PKS_ER - PKS_KR - PKS_PP - PKS_Docking_Cterm
- tylG_rename3 (AAB66507.1): tylactone synthase module 6. predicted role: biosynthetic; domain order PKS_Docking_Nterm - PKS_KS(Modular-KS) - PKS_AT - PKS_KR - ACP - PKS_Docking_Cterm
- tylG_rename4 (AAB66508.1): tylactone synthase module 7. predicted role: biosynthetic; domain order PKS_KS(Modular-KS) - PKS_AT - PKS_KR - ACP - Thioesterase
- tylG_rename5 (AAB66509.1): tyl ORFX. predicted role: biosynthetic, additional
- tylG_rename6 (AAB66510.1): tyl ORFY. predicted role: biosynthetic, additional; domains Glyco_transf_28

References: PMID 18693734